# SIK3
Organism: Homo sapiens

Complexes listed under this subunit:
1. SIK3 x2 [PDB; PDB:8r4v, PDB:8r4u, PDB:8r4q, PDB:8r4o, PDB:8oku]